# Glycosaminoglycan Binding Proteins
KEGG BRITE hierarchy ko00536

## Heparan sulfate / Heparin
Cytokines
  K04519 IL1B; interleukin 1 beta
  K05429 IL2; interleukin 2
  K04736 IL3; interleukin 3
  K05430 IL4; interleukin 4
  K05428 IL5; interleukin 5
  K05431 IL7; interleukin 7
  K05443 IL10, CSIF; interleukin 10
  K05406 IL12A; interleukin 12A
  K05425 IL12B; interleukin 12B
  K05427 CSF2, GMCSF; granulocyte-macrophage colony-stimulating factor
  K04687 IFNG; interferon gamma
  K03156 TNF, TNFA; tumor necrosis factor superfamily, member 2
Chemokines
  K14624 CCL2, MCP1; C-C motif chemokine 2
  K05408 CCL3; C-C motif chemokine 3
  K12499 CCL5; C-C motif chemokine 5
  ------ CCL12; C-C motif chemokine 12 [MMU:20293] [KO:K14624]
  K16595 CCL13; C-C motif chemokine 13
  K05407 PF4, CXCL4; platelet factor 4
  K10030 IL8, CXCL8; interleukin 8
  K12671 CXCL10, IP10; C-X-C motif chemokine 10
  K10031 CXCL12; C-X-C motif chemokine 12
Adhesion molecules of cell surface
  K06495 SELL, CD62L; selectin, lymphocyte
  K06496 SELP, CD62P; selectin, platelet
  K06461 ITGAM, CD11b; integrin alpha M
  K06491 NCAM, CD56; neural cell adhesion molecule
  K06471 PECAM1, CD31; platelet/endothelial cell adhesion molecule
Morphogens
  K21283 BMP2; bone morphogenetic protein 2
  K04662 BMP4; bone morphogenetic protein 4
  K16621 BMP7; bone morphogenetic protein 7
  K06224 HH; hedgehog
  K11988 SHH; sonic hedgehog
  K03209 WNT1; wingless-type MMTV integration site family, member 1
  K00182 WNT2; wingless-type MMTV integration site family, member 2
  K00312 WNT3; wingless-type MMTV integration site family, member 3
  K00408 WNT4; wingless-type MMTV integration site family, member 4
  K00444 WNT5; wingless-type MMTV integration site family, member 5
  K00445 WNT6; wingless-type MMTV integration site family, member 6
  K00572 WNT7; wingless-type MMTV integration site family, member 7
  K00714 WNT8; wingless-type MMTV integration site family, member 8
  K01064 WNT9; wingless-type MMTV integration site family, member 9
  K01357 WNT10; wingless-type MMTV integration site family, member 10
  K01384 WNT11; wingless-type MMTV integration site family, member 11
  K01558 WNT16; wingless-type MMTV integration site family, member 16
Growth factors/receptors
  K09782 AREG; amphiregulin
  K09783 BTC; betacellulin
  K18496 FGF1; fibroblast growth factor 1
  K18497 FGF2; fibroblast growth factor 2
  K04358 FGF; fibroblast growth factor
  K22413 FGF11_12_13, FHF3_1_2; fibroblast growth factor 11/12/13
  K23920 FGF14, FHF4; fibroblast growth factor 14
  K22603 FGF19; fibroblast growth factor 19
  K22429 FGF21; fibroblast growth factor 21
  K22428 FGF23; fibroblast growth factor 23
  K04362 FGFR1, CD331; fibroblast growth factor receptor 1 [EC:2.7.10.1]
  K05093 FGFR2, CD332; fibroblast growth factor receptor 2 [EC:2.7.10.1]
  K08523 HBEGF; heparin-binding EGF-like growth factor
  K05460 HGF; hepatocyte growth factor
  K06828 MDK; midkine
  K13769 IGF2; insulin-like growth factor 2
  K05455 NRG1; neuregulin 1
  K16641 HDGF; hepatoma-derived growth factor
  K04359 PDGFA; platelet-derived growth factor subunit A
  K17386 PDGFB; platelet-derived growth factor subunit B
  K13375 TGFB1; transforming growth factor beta-1
  K13376 TGFB2; transforming growth factor beta-2
  K16642 PTN; pleiotrophin
  K05448 VEGFA; vascular endothelial growth factor A
  K25640 MPIG6B; megakaryocyte and platelet inhibitory receptor G6b
Extracellular matrix molecules
  K03903 FGA; fibrinogen alpha chain
  K03904 FGB; fibrinogen beta chain
  K03905 FGG; fibrinogen gamma chain
  K05717 FN1; fibronectin 1
  K06825 FBN1; fibrillin 1
  K23342 FBN2_3; fibrillin 2/3
  ------ LAMA5; laminin, alpha 5 [HSA:3911] [KO:K06240]
  K06252 TN; tenascin
  K24354 SMOC; SPARC-related modular calcium-binding protein
  K16857 THBS1; thrombospondin 1
  K04659 THBS2S; thrombospondin 2/3/4/5
  K06251 VTN; vitronectin
  K06236 COL1A; collagen type I alpha
  K19719 COL2A; collagen type II alpha
  K19720 COL3A; collagen type III alpha
  K06237 COL4A; collagen type IV alpha
  K19721 COL5AS; collagen type V/XI/XXIV/XXVII, alpha
  K06238 COL6A; collagen type VI alpha
  K16617 COL13A; collagen type XIII alpha
  K06823 COL18A; collagen type XVIII alpha
  K24340 COL19A; collagen type XIX alpha
  K24355 COL23A; collagen type XXIII alpha
  K24356 COL25A; collagen type XXV alpha
  K26586 COLQ; acetylcholinesterase collagenic tail peptide
Axon guidance molecules
  K05462 EFNA; ephrin-A
  K06843 NTN1; netrin 1
  K06838 SLIT1; slit 1
  K06839 SLIT2; slit 2
  K06850 SLIT3; slit 3
  ------ SEMA5A; semaphorin 5A [HSA:9037] [KO:K06841]
Coagulation and fibrinolysis
  K01313 F2; coagulation factor II (thrombin) [EC:3.4.21.5]
  K01314 F10; coagulation factor X [EC:3.4.21.6]
  K03913 SERPINA5, PCI; protein C inhibitor
  K03911 SERPINC1, AT3; antithrombin III
  K03912 SERPIND1, HCF2; heparin cofactor II
  K03982 SERPINE1, PAI1; plasminogen activator inhibitor 1
  K16643 SERPINE2; glia-derived nexin
  K01343 PLAT; tissue plasminogen activator [EC:3.4.21.68]
  K01348 PLAU; urokinase plasminogen activator [EC:3.4.21.73]
  K03909 TFPI; tissue factor pathway inhibitor
Enzymes
  K01327 ELANE; leukocyte elastase [EC:3.4.21.37]
  K07964 HPSE; heparanase [EC:3.2.1.166]
  K07965 HPSE2; heparanase 2 [EC:3.2.1.-]
  K01197 hya; hyaluronoglucosaminidase [EC:3.2.1.35]
  K01059 LPL; lipoprotein lipase [EC:3.1.1.34]
  K16627 SOD3; superoxide dismutase, Cu-Zn family [EC:1.15.1.1]
Microbial pathogens
  K19252 VP1; Dependoparvovirus capsid protein VP1/VP2/VP3
  K19255 gB; Herpesviridae envelope glycoprotein B
  K19256 gC; Simplexvirus envelope glycoprotein C
  K19264 gD; Simplexvirus envelope glycoprotein D
  K19257 gM, UL10; Herpesviridae envelope glycoprotein M
  K22773 gB, UL55; Betaherpesvirinae envelope glycoprotein B
  K19287 env, gp160; HIV envelope glycoprotein gp160
  K24266 gp120; HIV envelope glycoprotein gp120
  K19258 tat; HIV protein Tat
  K19259 env; Deltaretrovirus envelope glycoprotein gp62
  K24862 gp46; HTLV envelope surface glycoprotein gp46
  K19288 p130; Alphavirus structral polyprotein
  ------ Dengue virus, envelope protein
  ------ Foot-and-mouth disease virus - type O, VP3
  K19260 L1; Papillomaviridae major capsid protein L1
  K19261 F; Pneumoviridae fusion glycoprotein F0
  K19262 L5; Mastadenovirus fiber protein
  K19263 A27L; Orthopoxvirus protein A27
  K13836 CSP; circumsporozoite protein
  K15125 fhaB; filamentous hemagglutinin
  K16644 actA; actin-assembly inducing protein
  K16645 hbhA; heparin binding hemagglutinin HbhA
  ------ penetrin
  ------ Borrelia burgdorferi
  ------ Chlamydia trachomatis
  ------ Neisseria gonorrhoeae
  ------ Leishmania amazonensis
Others
  K16631 ANG, RNASE5; angiogenin [EC:3.1.27.-]
  K16646 ANXA5; annexin A5
  K09025 APOA5; apolipoprotein A-V
  K14462 APOB; apolipoprotein B
  K04524 APOE; apolipoprotein E
  K04520 APP; amyloid beta A4 protein
  K01363 CTSB; cathepsin B [EC:3.4.22.1]
  K01319 CTSG; cathepsin G [EC:3.4.21.20]
  K05634 PRNP, PrP, CD230; prion protein
  K05849 SLC8A, NCX; solute carrier family 8 (sodium/calcium exchanger)

## Hyaluronan
Cell surface receptors
  K01242 CD38; ADP-ribosyl cyclase 1 [EC:3.2.2.6 2.4.99.20]
  K06256 CD44; CD44 antigen
  K06267 HMMR, RHAMM, CD168; hyaluronan-mediated motility receptor
  K06490 ICAM1, CD54; intercellular adhesion molecule 1
  K10159 TLR2, CD282; toll-like receptor 2
  K10160 TLR4, CD284; toll-like receptor 4
  K10077 LAYN; layilin
  K19012 LYVE1; lymphatic vessel endothelial hyaluronan receptor 1
  K19020 STAB1; stabilin-1
  K19013 STAB2, HARE; stabilin-2
  K19031 CEMIP, KIAA1199; cell migration-inducing and hyaluronan-binding protein [EC:3.2.1.35]
  K22144 TEME2; cell surface hyaluronidase [EC:3.2.1.35]
Extracellular matrix or blood plasma proteins
  K06792 AGC1, CSPG1; aggrecan 1
  K06795 BCAN; brevican
  K15414 C1QBP; complement component 1 Q subcomponent-binding protein, mitochondrial
  K06238 COL6A; collagen type VI alpha
  K03903 FGA; fibrinogen alpha chain
  K03904 FGB; fibrinogen beta chain
  K03905 FGG; fibrinogen gamma chain
  K08648 HABP2; hyaluronan binding protein 2 [EC:3.4.21.-]
  K06848 HAPLN1, CRTL1; hyaluronan and proteoglycan link protein 1
  K06851 HAPLN2; hyaluronan and proteoglycan link protein 2
  K06853 HAPLN4; hyaluronan and proteoglycan link protein 4
  K18977 HPX; hemopexin
  K19014 ITIH1, SHAP; inter-alpha-trypsin inhibitor heavy chain H1
  K19015 ITIH2, SHAP; inter-alpha-trypsin inhibitor heavy chain H2
  K24513 ITIH3, SHAP; inter-alpha-trypsin inhibitor heavy chain H3
  K06794 NCAN, CSPG3; neurocan core protein
  K19016 IMPG1, SPACR; interphotoreceptor matrix proteoglycan 1
  K19017 IMPG2, SPACRCAN; interphotoreceptor matrix proteoglycan 2
  K19018 TNFAIP6, TSG6; tumor necrosis factor-inducible gene 6 protein
  K06793 VCAN, CSPG2; versican core protein
Intracellular proteins
  K09554 CDC37; cell division cycle protein 37
  K19019 HABP4; intracellular hyaluronan-binding protein 4
